Organism: Homo sapiens

Regulation collected from pathway and interaction resources:
1. STAT6 (Signal transducer and activator of transcription 6) regulates transcription of [this gene product] [PAZAR; PMID 21828071]

Intercellular roles and location: transmembrane

Target: CYB561D1
Identifier: Q8N8Q1
Protein name: Probable transmembrane reductase CYB561D1